EC 4.2.99.19: 2-hydroxypropyl-CoM lyase (BRENDA)
Class: Lyases > Carbon-oxygen lyases > Other carbon-oxygen lyases
transferred to EC 4.4.1.23, 2-hydroxypropyl-CoM lyase. The enzyme was incorrectly classified as acting on a C-O bond rather than a C-S bond